TOL Regulatory Network (SBML model, repository sybila/biodivine-boolean-models)

Publication: PMID 23171249

The TOL system encoded by plasmid pWW0 of Pseudomonas putida mt-2 is able to sense a large number of both exogenous and endogenous signals as inputs for the genetic and metabolic circuit that determines the biodegradation of m-xylene. However, whether the enormous combinatorial space of inputs is translated into an equally variable response landscape or is processed into very few outcomes remains unclear. To address this question, we set out to define the number of states that can be obtained by a network of a given set of genes under the control of a specified regulatory circuit that is exposed to all possible combinations of inputs. To this end, the TOL network and its regulatory wiring were formalized as a synchronous logic Boolean circuit that had 10 signals (i.e. pathway substrates, temperature, sugars, amino acids, metabolic regimes and global regulators) as possible inputs. The analysis of the attractors of the circuit using a satisfiability (SAT) algorithm revealed that only eight transcriptional states are reached in response to the 1024 possible combinations of stimuli. The experimental validation resulted in a refinement of the model through the addition of a previously unknown interaction that controls the meta catabolic pathway. The full induction of the two xyl operons occurred with only 1.6% of the input combinations, which suggests that the architecture of the network allows the expression of the xyl genes only under a very narrow range of conditions. These data not only explain much of the unusual layout of the TOL circuit but also strengthen the view of the regulatory circuits of environmental bacteria as digital decision-making devices.

Compartments: extracellular; cytosol

Species
- CellDens [extracellular]: symbol S_1; fixed. Cell density, refers to exponential phase (if low), or stationary phase (if high) [1].
- 3MBz [extracellular]: symbol S_3; fixed. m-xylene is metabolized to 3MBz in the model TOL Regulatory Network [1].
- HU [extracellular]: symbol S_6; fixed. Histone-like protein HU
- CAA [extracellular]: symbol S_11; fixed. Casamino acids, mix of amino acids and small peptides [1].
- RpoD [extracellular]: symbol S_12; fixed. ?70, housekeeping RNAP subunit sigma factor
- m-xyl [extracellular]: symbol S_13; fixed. m-xylene, aromatic compounds substrate of the TOL pathway PubChem ID: 7929
- Glu [extracellular]: symbol S_18; fixed. Glucose, a six-carbon sugar PubChem ID: 79025
- Cold [extracellular]: symbol S_21; fixed. Cold shock represented by low temperatures [1].
- RpoN [extracellular]: symbol S_23; fixed. ?54, nitrogen-related RNAP subunit sigma factor
- Heat [extracellular]: symbol S_24; fixed. Heat shock represented by high temperatures of or stress triggered by a denaturing compound [1].
- Crc [cytosol]: symbol S_2; initial 0; levels 0-1. Exodeoxyribonuclease III [Pseudomonas putida KT2440]
- RpoH [cytosol]: symbol S_4; initial 0; levels 0-1. RNA polymerase factor sigma-32 [Pseudomonas putida KT2440]
- IHF [cytosol]: symbol S_5; initial 0; levels 0-1. There are two IHF genes in Pseudomonas putida [1]. Integration host factor subunit alpha [Pseudomonas putidaKT2440
- PtsN [cytosol]: symbol S_7; initial 0; levels 0-1. PTS transporter subunit IIA-like nitrogen-regulatory protein PtsN[Pseudomonas putida KT2440
- Upper [cytosol]: symbol S_8; initial 0; levels 0-1. Catabolic operon [1].
- XylS [cytosol]: symbol S_9; initial 0; levels 0-1. Transcriptional activator of xyl-meta pathway operon [Pseudomonas putida]
- XylSh [cytosol]: symbol S_10; initial 0; levels 0-1. Hyper-expressed form of XylS Transcriptional activator of xyl-meta pathway operon [Pseudomonas putida] Un
- XylR [cytosol]: symbol S_14; initial 0; levels 0-1. Transcriptional regulator XylR [Pseudomonas putida
- Meta [cytosol]: symbol S_15; initial 0; levels 0-1. Represents a catabolic operon. m-Xylene enters the TCA cycle through the activity of multiple enzymes, here represented as meta [1].
- ProX [cytosol]: symbol S_16; initial 0; levels 0-1. Glycine betaine transporter periplasmic subunit [Pseudomonas putida W619]
- Meta2 [cytosol]: symbol S_17; initial 0; levels 0-1. Catabolic operon [1].
- RpoS [cytosol]: symbol S_19; initial 0; levels 0-1. RNA polymerase sigma factorRpoS [Pseudomonas putida KT2440]
- TurA [cytosol]: symbol S_20; initial 0; levels 0-1. Transcriptional regulator TurA[Pseudomonas putida NBRC 14164]
- PprA [cytosol]: symbol S_22; initial 0; levels 0-1. LytTR family two component transcriptional regulator [Pseudomonas putida KT2440]

Logical rules
- Crc [cytosol]: level 1 if S_11 = 1 and not (S_1 = 1); otherwise 0
   inputs: CellDens [extracellular] (inhibits), CAA [extracellular] (activates)
   Crc is activated by CAA and inactivated by CellDens. CellDens is dominant over the activity of CAA [1].
- RpoH [cytosol]: level 1 if S_24 = 1; otherwise 0
   inputs: Heat [extracellular] (activates)
   Heat activates RpoH [1].
- IHF [cytosol]: level 1 if S_1 = 1; otherwise 0
   inputs: CellDens [extracellular] (activates)
   IHF is activated by CellDens [1].
- PtsN [cytosol]: level 1 if S_18 = 1 and not (S_1 = 1); otherwise 0
   inputs: CellDens [extracellular] (inhibits), Glu [extracellular] (activates)
   PtsN is activated by Glu and inhibited by CellDens [1].
- Upper [cytosol]: level 1 if S_13 = 1 and S_5 = 1 and S_14 = 1 and S_23 = 1 and not (S_22 = 1 or S_7 = 1 or S_2 = 1 or S_20 = 1); otherwise 0
   inputs: Crc [cytosol] (inhibits), TurA [cytosol] (inhibits), PprA [cytosol] (inhibits), PtsN [cytosol] (inhibits), IHF [cytosol] (activates), m-xyl [extracellular] (activates), XylR [cytosol] (activates), RpoN [extracellular] (activates)
   The regulation of the Upper metabolic operon is controlled by: ((m-xyl ^ (XylR ^ (IHF ^ (RpoN)))) ^¬ (Crc V (PtsN V (TurA V (PprA))))) [1].
- XylS [cytosol]: level 1 if S_12 = 1; otherwise 0
   inputs: RpoD [extracellular] (activates)
   RpoD activates XylS [1].
- XylSh [cytosol]: level 1 if S_13 = 1 and S_6 = 1 and S_14 = 1 and S_23 = 1 and not (S_2 = 1 or S_7 = 1); otherwise 0
   inputs: Crc [cytosol] (inhibits), PtsN [cytosol] (inhibits), HU [extracellular] (activates), m-xyl [extracellular] (activates), XylR [cytosol] (activates), RpoN [extracellular] (activates)
   m-xyl, RpoN, HU, and XylR are all required to activate XylSh. Crc and PtsN each deactivate XylSh and are dominant over the activators [1].
- XylR [cytosol]: level 1 if S_12 = 1 and not (S_16 = 1 or S_2 = 1); otherwise 0
   inputs: Crc [cytosol] (inhibits), RpoD [extracellular] (activates), ProX [cytosol] (inhibits)
   XylR is activated by RpoD, while IHF, Crc, and ProX deactivate XylR and are dominant over XylR [1].
- Meta [cytosol]: level 1 if S_10 = 1 and (S_4 = 1 or S_12 = 1 or S_19 = 1) and not (S_2 = 1) or S_13 = 1 and S_8 = 1 and (S_4 = 1 or S_12 = 1 or S_19 = 1) and S_9 = 1 and not (S_2 = 1) or S_3 = 1 and (S_4 = 1 or S_12 = 1 or S_19 = 1) and S_9 = 1 and not (S_2 = 1); otherwise 0
   inputs: Crc [cytosol] (inhibits), 3MBz [extracellular] (activates), m-xyl [extracellular] (activates), Upper [cytosol] (activates), RpoH [cytosol] (activates), RpoD [extracellular] (activates), XylSh [cytosol] (activates), XylS [cytosol] (activates), RpoS [cytosol] (activates)
   The regulation of Meta is described as: ((((((m-xyl ^ Upper) V 3MBz) ^ XylS) V XylSh) ^ (RpoD V (RpoS V (RpoH)))) ^¬ Crc) [1].
- ProX [cytosol]: level 1 if S_18 = 1 and not (S_1 = 1); otherwise 0
   inputs: CellDens [extracellular] (inhibits), Glu [extracellular] (activates)
   ProX is activated by Glu and deactivated by CellDens [1].
- Meta2 [cytosol]: level 1 if S_3 = 1 and (S_4 = 1 or S_12 = 1 or S_19 = 1) and S_9 = 1 and not (S_2 = 1 or S_16 = 1) or S_10 = 1 and (S_4 = 1 or S_12 = 1 or S_19 = 1) and not (S_2 = 1 or S_16 = 1) or S_13 = 1 and (S_4 = 1 or S_12 = 1 or S_19 = 1) and S_9 = 1 and S_8 = 1 and not (S_2 = 1 or S_16 = 1); otherwise 0
   inputs: Crc [cytosol] (inhibits), 3MBz [extracellular] (activates), m-xyl [extracellular] (activates), Upper [cytosol] (activates), RpoH [cytosol] (activates), RpoD [extracellular] (activates), XylSh [cytosol] (activates), XylS [cytosol] (activates), ProX [cytosol] (inhibits), RpoS [cytosol] (activates)
   The logical regulation of Meta2 is defined as ((((((m-xyl ^ Upper) v 3MBz) ^ XylS) ^ XylSh) ^ (RpoD  v (RpoS ^ (RpoH)))) ^¬ (Crc v ProX)) [1].
- RpoS [cytosol]: level 1 if S_1 = 1; otherwise 0
   inputs: CellDens [extracellular] (activates)
   RpoS is activated by CellDens [1].
- TurA [cytosol]: level 1 if S_21 = 1; otherwise 0
   inputs: Cold [extracellular] (activates)
   Cold induces the activity of TurA [1].
- PprA [cytosol]: level 1 if S_21 = 1; otherwise 0
   inputs: Cold [extracellular] (activates)
   Cold activates PprA [1].